4-Cresol + 2 Oxidized azurin + H2O <=> p-Hydroxybenzyl alcohol + 2 Reduced azurin + 2 H+
KEGG reaction R12133

Equation
4-Cresol + 2 Oxidized azurin + H2O <=> p-Hydroxybenzyl alcohol + 2 Reduced azurin + 2 H+

Compounds
H2O (C00001, H2O)
H+ (C00080, H)
4-Cresol (C01468, C7H8O)
Oxidized azurin (C05357)
Reduced azurin (C05358)
p-Hydroxybenzyl alcohol (C17467, C7H8O2)

Substrate-product pairs
4-Cresol / p-Hydroxybenzyl alcohol (RC00269)

Enzymes
1.17.99.2 ethylbenzene hydroxylase (EC 1.17.9.1)

Comment
the first step of two-step reaction (see R02675, R12133+R12134)
